Organism: Agrobacterium fabrum (strain C58 / ATCC 33970) (Agrobacterium tumefaciens (strain C58))

Sub-pathway: 2-hydroxy-3-oxobutyl phosphate from D-ribulose 5-phosphate
Step 1 of 1: 3,4-dihydroxy-2-butanone 4-phosphate synthase, gene ribB (Atu1895), UniProt Q8UE66, EC 4.1.99.12
  D-ribulose 5-phosphate = (2S)-2-hydroxy-3-oxobutyl phosphate + formate + H(+) [RHEA:18457]
  Cofactors: Mg(2+), Mn(2+)
  Evidence for the pathway: by sequence model

Sub-pathway: riboflavin from 2-hydroxy-3-oxobutyl phosphate and 5-amino-6-(D-ribitylamino)uracil
Step 1 of 2: 6,7-dimethyl-8-ribityllumazine synthase, gene ribH (Atu1171), UniProt Q8UG70, EC 2.5.1.78
  (2S)-2-hydroxy-3-oxobutyl phosphate + 5-amino-6-(D-ribitylamino)uracil = 6,7-dimethyl-8-(1-D-ribityl)lumazine + phosphate + 2 H2O + H(+) [RHEA:26152]
  Function: Catalyzes the formation of 6,7-dimethyl-8-ribityllumazine by condensation of 5-amino-6-(D-ribitylamino)uracil with 3,4-dihydroxy-2-butanone 4-phosphate. This is the penultimate step in the biosynthesis of riboflavin.
  Evidence for the pathway: by sequence model

Pathway: riboflavin biosynthesis (cofactor biosynthesis) in Agrobacterium fabrum (strain C58 / ATCC 33970) (Agrobacterium tumefaciens (strain C58)).
